Protein ubiquitination in Thermochaetoides thermophila (strain DSM 1495 / CBS 144.50 / DAOM 24625 / IMI 039719) (Chaetomium thermophilum)

Class: Protein modification

Member: E3 ubiquitin-protein ligase RSP5, gene RSP5, UniProt G0S9J5, EC 2.3.2.26
  S-ubiquitinyl-[E2 ubiquitin-conjugating enzyme]-L-cysteine + [acceptor protein]-L-lysine = [E2 ubiquitin-conjugating enzyme]-L-cysteine + N(6)-ubiquitinyl-[acceptor protein]-L-lysine.
  Location: Cytoplasm
  Evidence for the pathway: by similarity
